Reaction catalysed:
- deoxylimonoate + H2O = deoxylimononate D-ring-lactone + H(+)
Rhea reactions: deoxylimonoate + H2O = deoxylimononate D-ring-lactone + H(+) (RHEA:14997)

This is EC 3.1.1.46, deoxylimonate A-ring-lactonase.
Class: Hydrolases (EC 3.-.-.-) > Acting on ester bonds (EC 3.1.-.-) > Carboxylic ester hydrolases (EC 3.1.1.-)
Comments:
- Opens the A-ring-lactone of the triterpenoid deoxylimonic acid, leaving the D-ring-lactone intact.
